Pathway figure: Past Experiences for Future Applications of Metabolomics in Critically Ill Patients with Sepsis and Septic Shocks
Paper: Past Experiences for Future Applications of Metabolomics in Critically Ill Patients with Sepsis and Septic Shocks. Konlawij Trongtrakul, et al. Metabolites. 2022 Jan;12(1):1. PMC8779293, F1

Caption: Alterations of amino acids and amines for sepsis diagnosis (), septic shock diagnosis (), prognostication of sepsis (), prognostication of septic shock (), and monitoring the treatment response (). A down-sided triangle (▼) represents a decreased level, whereas an up-sided triangle (▲) represents vice versa. (A) Aromatic amino acids (AAAs) and its down-stream amino acid are illustrated. Phenylalanine is converted to tyrosine before metabolizing to dihydroxyphenylalanine (DOPA) and catecholamines, respectively. Tryptophan is another AAA that can change to either kynurenine or serotonin and melatonin. (B) Branched-chain amino acids (BCAAs) including leucine, isoleucine, and valine are catabolized to S-(3-methylbutanoyl)-dihydrolipoamide-E and amino acid-derived acylcarnitines (C3-5), respectively. (C) A substrate of glutathione synthesis begins with methionine that converts into homocysteine, cystathionine, and cysteine, respectively. Moreover, serine is involved in the cystathionine production with an exchange of α-ketoglutarate. Cysteine can also turn into taurine, which has an anti-oxidant effect. (D) Glutamate is an intermediate substrate between glutathione production and urea cycle-related metabolites. Glutamate can be converted into glutamine and pyrroline-5-carboxylate (P5C). The latter metabolite is a precursor for proline synthesis. Moreover, glutamate can interchange with the urea cycle pathway metabolites. (E) The urea cycle pathway metabolites included citrulline, arginine, and ornithine. Arginine is a key amino acid for nitric oxide (NO) synthesis and NO inhibitors, including symmetric dimethylarginine (SMDA), asymmetric dimethylarginine (ADMA), total dimethylarginine (total DMA), and dimethylamine. (F) Polyamines are converted from ornithine. The polyamine metabolites include putrescine, spermidine, and spermine.
